Transport systems of one family in the Transporter Classification Database (β-Barrel Porins).

MomP (Omp1) major general porin (transports many small molecules including sugars and amino acids). A transport mechanism and antigenic properties have been studied for the closely related C. pneumoniae protein (Atanu et al. 2013). The ortholog of this protein in Clamydia abortus is likely to be part of the outer membrane complex (COMC) used as a potential vaccine candidate against ovine enzootic abortion (Longbottom et al. 2019).
  Example: Omp1 of Chlamydia psittaci [Bacteria]
  Substrates: alpha-amino acid, UDP-sugar, molecule
  Protein: ompA (P10332) - Major outer membrane porin - Chlamydia psittaci (Chlamydophila psittaci) - 1 TMS - Cell outer membrane / Multi-pass membrane protein

Major outer membrance protein MomP (OmpA, Omp1, Omp1L2) of 394 aas; 1 N-terminal TMS Rodríguez-Marañón et al., 2002). This protein is covalently linked to two other cys-rich proteins via disulfide bonds, OmcA (Omp2A; Omp3) with 88 aas and 1 N-terminal TMS, and OmcB (Omp2, Omp2B) with 547 aas and 1 N-terminal TMS. Together these proteins comprise the Chlamydial outer membrane complex (COMC) (Findlay et al. 2005). MOMP is the most suitable substitute for whole cell targets for vaccine production, and its delivery as a combined systemic and mucosal vaccine is most effective (Phillips et al. 2019). It is also a drug target (Sadhasivam et al. 2019). The efficacy of a novel affitoxin targeting MOMP against Chlamydia trachomatis in vitro and in vivo has been reported (Li et al. 2024).
  Example: MomP of Chlamydia trachomatis with two auxiliary proteins, OmcA and OmcB [Gram-negative bacteria]
  Substrates: molecule
  Proteins: omcB (B0B815) - Large cysteine-rich periplasmic protein OmcB - Chlamydia trachomatis serovar L2 (strain ATCC VR-902B / DSM 19102 / 434/Bu) - 1 TMS; omcA (P0CC05) - Small cysteine-rich outer membrane protein OmcA - Chlamydia trachomatis serovar D (strain ATCC VR-885 / DSM 19411 / UW-3/Cx) - 1 TMS; ompA (P06597) - Major outer membrane porin - Chlamydia trachomatis serovar L2 (strain ATCC VR-902B / DSM 19102 / 434/Bu) - 1 TMS

Outer membrane porin, OmpA-A of 259 aas. This protein may be C-terminally truncated since it is substantially smaller than most of the other members of this family.
  Example: OmpA-A of Simkania negevensis [Chlamydiae]
  Substrates: molecule
  Protein: F8L538 - Major outer membrane protein - Simkania negevensis (strain ATCC VR-1471 / Z) - 3 TMS

PorB dicarboxylate-specific porin (Kubo and Stephens 2001). Mutations in porB can give rise to tetracycline resistance ().
  Example: PorB of Chlamydia trachomatis [Bacteria]
  Protein: ompA (Q46407) - Major outer membrane porin - Chlamydia muridarum - 1 TMS - Cell outer membrane / Multi-pass membrane protein

Uncharacterized protein of 299 aas and 1 N-terminal TMS. May be C-terminally truncated.
  Example: UP of Deltaproteobacteria bacterium
  Protein: RLC26527.1 - hypothetical protein DRH21_01900 - Deltaproteobacteria bacterium - 1 TMS

Uncharacterized protein of 271 aas and 1 N-terminal TMS.
  Example: UP of Thiohalophilus thiocyanatoxydans
  Protein: WP_134083798.1 - hypothetical protein - Thiohalophilus thiocyanatoxydans - 1 TMS

Uncharacterized protein of 230 aas and 1 N-terminal TMS
  Example: UP of Candidatus Omnitrophica bacterium
  Protein: RKY33538.1 - hypothetical protein DRP68_02020 - Candidatus Omnitrophica bacterium - 3 TMS

Uncharacterized protein of 325 aas and 1 N-terminal TMS.
  Example: UP of unclassified Thioalkalivibrio
  Protein: WP_018994336.1 - MULTISPECIES: hypothetical protein - unclassified Thioalkalivibrio - 1 TMS

PorB dicarboxylate-specific porin (Kubo and Stephens 2001). Mutations in porB can give rise to tetracycline resistance ().
  Substrates: dicarboxylic acid dianion

Together, these records describe The Chlamydial Porin (CP) Family (TC 1.B.2).